NECTIN4
Organism: Homo sapiens
Protein name: Nectin-4

Receptors in cell-cell communication lists:
- TIGIT (T-cell immunoreceptor with Ig and ITIM domains): listed by Cellinker (via LIANA), ConnectomeDB2025, LIANA consensus, NicheNet v2, connectomeDB2020; plasma membrane; secreted ligand; PMID 32503945, 37542773
- NECTIN1 (Nectin-1): listed by CellCall (via LIANA), ConnectomeDB2025, NicheNet v2; most lists have ligand and receptor the other way round; PMID 11544254, 12011057
- NECTIN2 (Nectin-2): listed by CellCall (via LIANA), NicheNet v2; most lists have ligand and receptor the other way round
- GUCY2D (Retinal guanylyl cyclase 1): listed by NicheNet v2
- NECTIN4 (Nectin-4): listed by connectomeDB2020; plasma membrane; secreted ligand; PMID 11544254
- PVR (Poliovirus receptor): listed by NicheNet v2